KRT36: innate immunity interactions
Curated in InnateDB. Organism: Homo sapiens.

- KRT36 interacts with TLR9 (physical association). unspecified method, PMID 17353931